Characterised fungal biosynthetic genes: menisporopsin A (FunBGCs)

Organism: Menisporopsis theobromae BCC 4162

Genes, in cluster order
- men1 (CAB3277415.1; 2598 aa, +): polyketide synthase Men1

References: PMID 30556556